Schematic overview for the positive feedback loop between OTUD5 and mTOR signaling pathway
Deubiquitinase OTUD5 is a positive regulator of mTORC1 and mTORC2 signaling pathways. Jin Hwa Cho, et al. Cell Death Differ. 2021 Mar;28(3):900-914. PMC7937674, F8

OTUD5 stabilizes βTrCP1 through its DUB activity. In turn, the stabilized βTrCP1 degrades phosphorylated DEPTOR, an inhibitory subunit of mTOR complexes. The active mTOR directly phosphorylates and activates OTUD5 and promotes OTUD5-βTrCP1-DEPTOR pathway. The positive feedback loop between OTUD5 and mTOR plays a role in regulating cell growth, cell proliferation, and autophagy.

Possible Homo sapiens genes, matched automatically to the figure's text: OTUD5, BTRCP1, DEPTOR, MTOR
